MDL 100,151
organism not stated, Comparative Toxicogenomics Database, MeSH C115236

Interactions in context:
- MDL 100,151 binds to and results in decreased activity of HTR2A protein (PMID 7498321)
